Pathway: polypeptide chain elongation
Organism: Shewanella sediminis (strain HAW-EB3)

Class: Protein biosynthesis

Member: Elongation factor P, gene efp (Ssed_2339), UniProt A8FVS5
  Location: Cytoplasm
  Function: Involved in peptide bond synthesis. Stimulates efficient translation and peptide-bond synthesis on native or reconstituted 70S ribosomes in vitro. Probably functions indirectly by altering the affinity of the ribosome for aminoacyl-tRNA, thus increasing their reactivity as acceptors for peptidyl transferase.
  Evidence for the pathway: by sequence model
Member: Elongation factor protein EfpL, gene efpL (Ssed_1806), UniProt A8FU94
  Location: Cytoplasm
  Function: Involved in peptide bond synthesis. Alleviates ribosome stalling at di-proline-containing sequences; in rare cases stalled nascent peptides lacking di-Pro can also be rescued.
  Evidence for the pathway: by sequence model
